PPP1R1A: innate immunity interactions
Curated in InnateDB. Organism: Homo sapiens.

- ZNF414 interacts with PPP1R1A (physical association). anti tag coimmunoprecipitation, epithelial cell, embryonic kidney cell line, PMID 26186194
- ZPBP2 interacts with PPP1R1A (physical association). anti tag coimmunoprecipitation, epithelial cell, embryonic kidney cell line, PMID 26186194